MNXR134551: naphthalene 1,2-dioxygenase

Reaction: 2 NADH (MNXM10) + 2 fluorene (MNXM2827) + O2 (MNXM735438) = 2 9H-fluoren-9-ol (MNXM1904) + 2 NAD(+) (MNXM8)
Not balanced or not checked.
EC numbers: 1.14.12.12 (naphthalene 1,2-dioxygenase)

The same reaction in each source database:
- ModelSEED rxn03722: 2 NADH + O2 + 2 Fluorene = 2 NAD + 2 H+ + 2 9-Fluorenol
